# Type IIIH glycolipid
KEGG glycan G00058
Also called: (Gal)3 (GalNAc)1 (Glc)1 (GlcNAc)1 (LFuc)2 (Cer)1

## Properties
- Mass: 1347.2 (Cer)
- Composition: (Gal)3 (GalNAc)1 (Glc)1 (GlcNAc)1 (LFuc)2 (Cer)1

## Pathways
- Glycosphingolipid biosynthesis - lacto and neolacto series (map00601)
- Metabolic pathways (map01100)

## Networks
- Blood group carbohydrate antigen biosynthesis (nt06035)

## Classification
- Lipids > SP  Sphingolipids > SP05 Neutral glycosphingolipids > SP0505 Galbeta1-4GlcNAcbeta1-3Galbeta1-4Glc- (Neolacto series)
- Blood groups and carbohydrate antigens [br08110.html] > ABO blood group
- Glycan epitopes [br08111.html]

## Comment
- Same as: C22475

## Cross-references
- CCSD
- GlyTouCan: G58990QD
- LIPIDMAPS: LMSP0505AI00
- JCGGDB: JCGG-STR020921
- GlycoEpitope: EP0250 EP0253

## References
- Clausen H et al. Novel blood group H glycolipid antigens exclusively expressed in blood group A and AB erythrocytes (type 3 chain H). I. Isolation and chemical characterization. J Biol Chem 261:1380-7 (1986) PMID:3944091
